# GGPS1, geranylgeranyl diphosphate synthase 1 (Macaca mulatta)

Lipid-related gene in the LIPID MAPS Proteome Database (LMP014144). Gene ID 100425248. UniProt F7DMS6.

Map Location: chromosome:1
Similarity: Belongs to the FPP/GGPP synthase family.
KEGG pathways: Metabolic pathways; Terpenoid backbone biosynthesis
GO function: farnesyltranstransferase activity (IEA); geranyltranstransferase activity (IEA)
GO process: isoprenoid biosynthetic process (IEA)
Domains: Isoprenoid synthase domain; Polyprenyl synthetase; Polyprenyl synthetase-related